Pathway figure: Tetraspanin 7 promotes osteosarcoma cell invasion and metastasis by inducing EMT and activating the FAK-Src-Ras-ERK1/2 signaling pathway
Paper: Tetraspanin 7 promotes osteosarcoma cell invasion and metastasis by inducing EMT and activating the FAK-Src-Ras-ERK1/2 signaling pathway. Shijie Shao, et al. Cancer Cell Int. 2022;22:183. PMC9074275, F6
Text mining of the figure suggests these Homo sapiens genes: FN1, CDH2, TSPAN7, SRC
Text mining of the figure suggests these Mus musculus genes: Fn1, Cdh2, Tspan7, Src, ras

Caption: A schematic mechanism of Tspan7 in osteosarcoma progression. Tspan7 interacts with integrin β1 to promote osteosarcoma metastasis through activating integrin-mediated FAK-Src-Ras-ERK1/2 signaling transduction and enhancing EMT process of osteosarcoma cells
